PFDN2: innate immunity interactions
Curated in InnateDB. Organism: Homo sapiens.

PFDN2 interacts with ELAVL1 (physical association; PFDN2 rna). anti bait coimmunoprecipitation, epithelial cell, cervical cancer cell line, PMID 19322201